A tailoring enzyme of natural product biosynthesis.

Organism: Streptomyces aculeolatus
Cluster: napyradiomycin A80915C, napyradiomycin 2, napyradiomycin 3, napyradiomycin 4 (MIBiG BGC0001079)

Reaction 1: heterocyclization, halogenation
  CC(C)=CCC/C(C)=C/C[C@]1(O)C(=O)c2cc(O)c(C)c(O)c2C(=O)[C@@]1(Cl)CC=C(C)C => CC(C)=CCCC(C)=CC[C@@]12OC(C)(C)[C@H](Cl)C[C@]1(Cl)C(=O)c1c(cc(O)c(C)c1O)C2=O [intermediate]
  reaction SMARTS: [#6:1]-[#6:2](=[#6:4]-[#6:5]-[#6:6]-[#6:7](=[#6:9]-[#6:10]-[#6@:11]1(-[#6@@:26](-[#6:28]-[#6:29]=[#6:30](-[#6:32])-[#6:31])(\[Cl:27])-[#6:24](=[#8:25])-[#6:23]2:[#6:15](:[#6:16]:[#6:17](:[#6:19](:[#6:21]:2-[#8:22])-[#6:20])-[#8:18])-[#6:13]-1=[#8:14])/[#8:12])-[#6:8])-[#6:3]>>[#6:1]-[#6:2](=[#6:4]-[#6:5]-[#6:6]-[#6:7](=[#6:9]-[#6:10]\[#6@:11]12-[#6:13](=[#8:14])-[#6:15]3:[#6:16]:[#6:17](:[#6:19](:[#6:21](-[#8:22]):[#6:23]:3-[#6:24](=[#8:25])-[#6@@:26]-1(\[Cl:27])-[#6:28]-[#6@@:29](/[Cl])-[#6:30](-[#6:32])(-[#6:31])-[#8:12]-2)-[#6:20])-[#8:18])-[#6:8])-[#6:3]
  evidence: In vitro assay; doi:10.1021/ja201088k

References: doi:10.1021/ja201088k

The enzyme is NapH1, Vanadium-dependent chloroperoxidase  (MITE MITE0000086; uniprot A7KGZ9, genpept ABS50458.1).